A KEGG ortholog group

Functional classification
  KEGG Orthology (KO) > Brite Hierarchies > Protein families: genetic information processing > Mitochondrial biogenesis
  Mitochondrial biogenesis > Mitochondrial protein import machinery > Inner mambrane > TIM22 complex

Name of this ortholog: mitochondrial import inner membrane translocase subunit TIM12
KEGG ortholog K17793
Symbol: TIM12

Genes in model organisms
  Saccharomyces cerevisiae (budding yeast): TIM12

Cross-references
  GO: 0015266

References
  Sirrenberg C et al. Carrier protein import into mitochondria mediated by the intermembrane proteins Tim10/Mrs11 and Tim12/Mrs5. Nature 391:912-5 (1998) PMID:9495346
